MGluR-Ca2+ hypothesis of SCA pathogenesis
Aberrant Cerebellar Circuitry in the Spinocerebellar Ataxias. Katherine J. Robinson, et al. Front Neurosci. 2020;14:707. PMC7378801, F3

The mGluR-Ca2+ hypothesis of SCA pathogenesis. Increases in glutamatergic signaling consequently increase intracellular calcium concentrations via two distinct pathways. Firstly, glutamate binds with AMPA and NMDA receptors, eliciting neuronal depolarization and influx of calcium. Secondly, glutamate binds with mGluR1 receptors, causing activation of the PKCγ pathway, which increases intracellular calcium concentrations via activation of IP3R1 and TRPC3.

Possible Homo sapiens genes, matched automatically to the figure's text: GRM1, TRPC3, STIM1
